EC 2.3.2.34: E2 NEDD8-conjugating enzyme

Reaction catalysed:
- [E1 NEDD8-activating enzyme]-S-[NEDD8 protein]-yl-L-cysteine + [E2 NEDD8-conjugating enzyme]-L-cysteine = [E1 NEDD8-activating enzyme]-L-cysteine + [E2 NEDD8-conjugating enzyme]-S-[NEDD8-protein]-yl-L-cysteine
Other names: NEDD8-carrier-protein E2; NEDD8-conjugating enzyme E2
Comments:
- Some RING-type E3 ubiquitin transferases (EC 2.3.2.27) are not able to bind a substrate protein directly.
- Instead, they form complexes with a cullin scaffold protein and a substrate recognition module, which are known as CRL (Cullin-RING-Ligase) complexes.
- The cullin protein needs to be activated by the ubiquitin-like protein NEDD8 in a process known as neddylation.
- Like ubiquitin, the NEDD8 protein ends with two glycine residues.
- EC 6.2.1.64 activates NEDD8 in an ATP-dependent reaction by forming a high-energy thioester intermediate between NEDD8 and one of its cysteine residues.
- The activated NEDD8 is subsequently transferred to a cysteine residue of an E2 NEDD8-conjugating enzyme, and is eventually conjugated to a lysine residue of specific substrates in the presence of the appropriate E3 transferase (EC 2.3.2.32).
Class: Transferases (EC 2.-.-.-) > Acyltransferases (EC 2.3.-.-) > Aminoacyltransferases (EC 2.3.2.-)
Pathways recorded on its proteins:
- Protein modification; protein neddylation (23)

Swiss-Prot proteins (23 in 17 organisms):
- Bos taurus (Bovine): UBE2M (A3KN22), UBE2F (Q1RMW1)
- Caenorhabditis elegans: ubc-12 (Q9XVK5)
- Candida glabrata (strain ATCC 2001 / BCRC 20586 / JCM 3761 / NBRC 0622 / NRRL Y-65 / CBS 138) (Yeast) (Nakaseomyces glabratus): UBC12 (Q6FVQ8)
- Danio rerio (Zebrafish) (Brachydanio rerio): ube2f (Q6NY82)
- Dictyostelium discoideum (Social amoeba): ube2m (Q54TI6)
- Drosophila melanogaster (Fruit fly): UbcE2M (Q9VSF3)
- Eremothecium gossypii (strain ATCC 10895 / CBS 109.51 / FGSC 9923 / NRRL Y-1056) (Yeast) (Ashbya gossypii): UBC12 (Q75AF2)
- Gallus gallus (Chicken): UBE2F (Q5ZKX6)
- Homo sapiens (Human): UBE2M (P61081), UBE2F (Q969M7)
- Kluyveromyces lactis (strain ATCC 8585 / CBS 2359 / DSM 70799 / NBRC 1267 / NRRL Y-1140 / WM37) (Yeast) (Candida sphaerica): UBC12 (Q6CSW8)
- Mus musculus (Mouse): Ube2f (Q9CY34), Ube2fb (Q3UWQ3), Ube2m (P61082)
- Rattus norvegicus (Rat): Ube2f (Q5U203)
- Saccharomyces cerevisiae (strain ATCC 204508 / S288c) (Baker's yeast): UBC12 (P52491)
- Schizosaccharomyces pombe (strain 972 / ATCC 24843) (Fission yeast): ubc12 (O74549)
- Xenopus laevis (African clawed frog): ube2m (Q6DCZ9), ube2f (Q6IRC7)
- Xenopus tropicalis (Western clawed frog) (Silurana tropicalis): ube2m (Q6P8D9), ube2f (Q5M8Y2)
- Yarrowia lipolytica (strain CLIB 122 / E 150) (Yeast) (Candida lipolytica): UBC12 (Q6C9W0)
